a 1-O-alkyl-2-acyl-sn-glycero-3-phosphocholine + a 1-O-(1Z-alkenyl)-sn-glycero-3-phosphoethanolamine = a 1-O-(1Z-alkenyl)-2-acyl-sn-glycero-3-phosphoethanolamine + a 1-O-alkyl-sn-glycero-3-phosphocholine
Rhea reaction RHEA:44684

Left side:
- a 1-O-alkyl-2-acyl-sn-glycero-3-phosphocholine [2-acyl-1-alkyl-sn-glycero-3-phosphocholine]: CHEBI:36702; formula C9H18NO7PR2, charge 0; SMILES *C(=O)O[C@H](CO[1*])COP(=O)([O-])OCC[N+](C)(C)C
- a 1-O-(1Z-alkenyl)-sn-glycero-3-phosphoethanolamine [1-(Z)-alk-1-enyl-sn-glycero-3-phosphoethanolamine zwitterion]: CHEBI:77288; formula C7H15NO6PR, charge 0; SMILES */C=C\OC[C@@H](O)COP(=O)([O-])OCC[NH3+]
Right side:
- a 1-O-(1Z-alkenyl)-2-acyl-sn-glycero-3-phosphoethanolamine [1-(Z)-alk-1-enyl-2-acyl-sn-glycero-3-phosphoethanolamine zwitterion]: CHEBI:77290; formula C8H14NO7PR2, charge 0; SMILES */C=C\OC[C@H](COP(=O)([O-])OCC[NH3+])OC(*)=O
- a 1-O-alkyl-sn-glycero-3-phosphocholine [1-alkyl-sn-glycero-3-phosphocholine]: CHEBI:30909; formula C8H19NO6PR, charge 0; SMILES *OC[C@@H](O)COP(=O)([O-])OCC[N+](C)(C)C
Reaction SMILES (left to right): *C(=O)O[C@H](CO[1*])COP(=O)([O-])OCC[N+](C)(C)C.*/C=C\OC[C@@H](O)COP(=O)([O-])OCC[NH3+]>>*/C=C\OC[C@H](COP(=O)([O-])OCC[NH3+])OC(*)=O.*OC[C@@H](O)COP(=O)([O-])OCC[N+](C)(C)C
Status: approved, chemically balanced.
